Pathway figure: Non-Motor Symptoms of Parkinson’s Disease: The Neurobiology of Early Psychiatric and Cognitive Dysfunction
Paper: Non-Motor Symptoms of Parkinson’s Disease: The Neurobiology of Early Psychiatric and Cognitive Dysfunction. Ayan Hussein, et al. Neuroscientist. ;29(1):97-116. PMC9338765, F4

Caption: Nuclear factor κB (NF-κB)-mediated transcription may represent molecular convergence of Parkinson’s disease (PD), behavioral stress, and aberrant immune signaling. (Top) The NF-κB transcriptional pathway can be activated by several behavioral or molecular signals, including stress and extracellular accumulations of αSyn fibrils. (Middle) NF-κB-mediated transcription drives synthesis and secretion of a number of inflammatory cytokines in CNS microglia and in cells of the peripheral immune system. (Bottom) Inflammatory cytokines (interleukin [IL]-1β, IL-6, IL-8), interferon-γ, tumor necrosis factor-α [TNF-α]) gain access to the brain and can modify circuit function and synaptic plasticity, participating in molecular changes that lead to psychiatric (depression and anxiety)-like behaviors or, more speculatively, cognitive deficits in mouse models. See text for further details.
